Pyridoxal phosphate (Vitamin B6) metabolism

Organism: Neospora caninum Liverpool
Source: Library of Apicomplexan Metabolic Pathways (LAMP)

Pyridoxal 5’-phosphate (PLP) is the active form of vitamin B6, whereas pyridoxamine, pyridoxal and pyridoxine and their phosphate esters form the vitamin B6 complex. PLP is a cofactor crucial for the functioning of many enzymes involved in amino acid metabolism. There are two different routes of de novo PLP synthesis present in different organisms. In the DOXP-dependent first route, the PLP precursor pyridoxine 5’-phosphate (PNP) is produced from 4-phosphohydroxyl-L-threonine (4PHT) and 1-deoxy-D-xylulose-5-phosphate (DOXP) by the actions of the enzymes PdxA and PdxJ. These precursors are synthesised from two independent pathways from metabolites of carbohydrate metabolism. PNP can then be converted to PLP by the enzyme pyridoxal 5’-phosphate synthase (pyridoxamine/pyridoxine 5’-phosphate oxidase). In the DOXP-independent second route, PLP synthesis is catalysed by the actions of Pdx1 and Pdx2 with glutamine, ribulose 5-phosphate (or ribose 5-phosphate) and glyceraldehyde 3-phosphate (or glycerone phosphate) as substrates [1]. The pyridoxine, pyridoxamine and pyridoxal can be phosphorylated with the action of the enzyme pyridoxal kinase (PdxK) and the former two can be converted to the later by the action of pyridoxal 5’-phosphate synthase mentioned above.
Of the two routes mentioned above, DOXP-independent route is responsible for the de novo PLP biosynthesis in apicomplexans Plasmodium falciparum, Toxoplasma gondii and Neospora caninum. The biosynthesis of PLP was detected in P. falciparum with labelling experiments by Cassera et al [2] and it is then confirmed to be DOXP-independent pathway by Wrenger et al [3]. The de novo biosynthesis of PLP via the action of Pdx1 and Pdx2 enzymes was also experimentally demonstrated in T. gondii [4]. P. falciparum genome also possesses the PdxK enzyme which catalyses phosphorylation of salvaged pyridoxal and other vitamers and its activity has also been experimentally verified [3]. The ortholog of this enzyme is also present in T. gondii and N. caninum genomes.
Pyridoxal phosphate dependent enzymes in N. caninum genome

Sources and fates of metabolites:
- substrate Glutamine, from Glutamate metabolism
- product Glutamate, used in Glutamate metabolism
- substrate D-Ribulose-5P, from Pentose phosphate cycle
- substrate Glyceraldehyde-3P, from Glycolysis
- substrate Pyridoxal, from Host
- product 4-Pyridoxate, used in ?
- substrate Pyridoxine, from Host
- substrate Pyridoxamine, from Host

Enzymes:
- Aldo-keto reductase; EC Number: 1.1.1.-; Gene id: NCLIV_002950
- Aldo-keto reductase; EC Number: 1.1.1.-; Gene id: NCLIV_036520
- Pyridoxal 5'-phosphate synthase; EC Number: 1.4.3.5; Gene id: NCLIV_065800
- Pyridoxal kinase; EC Number: 2.7.1.35; Gene id: NCLIV_006190
- Phosphatase; EC Number: 3.1.3.-; Gene id: NCLIV_004110
- Phosphatase; EC Number: 3.1.3.-; Gene id: NCLIV_042340
- Pdx2; EC Number: none; Gene id: NCLIV_023440
- Pdx1; EC Number: none; Gene id: NCLIV_051000
- Serine hydroxymethyltransferase; EC Number: 2.1.2.1; Gene id: NCLIV_049400
- 5-Aminolevulinate synthase; EC Number: 2.3.1.37; Gene id: NCLIV_027820
- Serine C-palmitoyltransferase; EC Number: 2.3.1.50; Gene id: NCLIV_042840
- Serine C-palmitoyltransferase; EC Number: 2.3.1.50; Gene id: NCLIV_042850
- Aspartate transaminase; EC Number: 2.6.1.1; Gene id: NCLIV_064760
- Ornithine aminotransferase; EC Number: 2.6.1.13; Gene id: NCLIV_037280
- Branched-chain amino acid aminotransferase; EC Number: 2.6.1.42; Gene id: NCLIV_006760
- Branched-chain amino acid aminotransferase; EC Number: 2.6.1.42; Gene id: NCLIV_023450
- Aromatic amino-acid transaminase; EC Number: 2.6.1.57; Gene id: NCLIV_049590
- Cysteine desulfurase; EC Number: 2.8.1.7; Gene id: NCLIV_001395
- Cysteine desulfurase; EC Number: 2.8.1.7; Gene id: NCLIV_011790
- Cysteine desulfurase; EC Number: 2.8.1.7; Gene id: NCLIV_064600
- Lysine decarboxylase; EC Number: 4.1.1.18; Gene id: NCLIV_019490
- Lysine decarboxylase; EC Number: 4.1.1.18; Gene id: NCLIV_039490
- Lysine decarboxylase; EC Number: 4.1.1.18; Gene id: NCLIV_050620
- Phosphatidylserine decarboxylase; EC Number: 4.1.1.65; Gene id: NCLIV_036670
- Phosphatidylserine decarboxylase; EC Number: 4.1.1.65; Gene id: NCLIV_047160
- Alanine racemase; EC Number: 5.1.1.1; Gene id: NCLIV_010840
